yy1b (ZFIN:ZDB-GENE-040426-2127)
Organism: Danio rerio
Type: Gene Ontology causal activity model

Annotated activities:
- yy1b acts causally upstream of or within regulation of lipid biosynthetic process [PMID 23416188]
- yy1b acts causally upstream of or within triglyceride homeostasis [PMID 23416188]